TGFB signaling pathway and related miRNAs
MicroRNAs, TGF-β signaling, and the inflammatory microenvironment in cancer. Lingling Guo, et al. Tumour Biol. 2016 Jan;37(1):115-125. PMC4841843, Fig. 2

The TGF-β signaling pathway and related miRNAs. Ligand binding to the TGF-β receptor (TβR)-mediated heterotetramer formation. This signal is relayed through the nucleus via restricted Smad (R-Smad). Activated R-Smads complex with common Smads (Co-Smad, such as Smad-4) translocate to the nucleus and alter miRNA transcription. In addition, TGF-β signaling alteration of miRNA transcription may depend on non-Smad molecules, such as ERKs, JNK/p38, RhoA, and PI3K/Akt. The mechanisms of TGF-β signaling-mediated miRNA expression are either transcriptional or post-transcriptional
